Protein complexes predicted from mass spectrometry experiments, hu.MAP 3.0, confidence level 5 of 6 (1 is the highest)
Organism: Homo sapiens
Each line gives the genes, then the name.

DYRK1A, C10orf71, DYRK1B -> Complex 10392.1
ZNF44, TRIB3, SMARCAD1, ZNF490 -> Complex 10393.1
ADCY9, PRUNE1, GALNT12, PIANP -> Complex 10394.1
TSPAN6, TDP2, TTC38, Q5VST9, LYPD4 -> Complex 10395.1
ZNF185, TTC3, RNF214, ARHGEF4, DHDH -> Complex 10396.1
USP27X, ATXN7, SUPT3H, TADA3, TAF5L, SUPT7L, TAF10, ATXN7L3, TAF12, TAF9, ATXN7L2, USP51, TADA2B, SUPT20H, KAT2A, KAT2B, TADA1, SGF29, ATXN7L3B, TAF9B, ENY2, ATXN7L1, USP22, TRRAP, TAF6L -> Complex 10397.1
TMEM8B, IL6ST, WSCD1, TMEM132E, ADAMTS15, C1orf54, PARP4, ST14 -> Complex 10398.1
CD3G, HK1, GCK, HK2, HK3, HKDC1 -> Complex 10399.1
CHAD, LRRTM2, SLITRK5, OGN, LRRTM4, LRRTM3, NRROS, CNPY3 -> Complex 10400.1
WTAP, ZC3H13, VIRMA, CBLL1, METTL3, CBLL2, METTL14 -> Complex 10401.1
TNFSF13, FASTKD3, DPCD -> Complex 10402.1
MAP7D1, SH3PXD2A, HASPIN, PNMA2 -> Complex 10403.1
MAPK3, MAPK1, DHPS, PTPRR, SUSD4 -> Complex 10404.1
OGA, DEPDC5, NPRL3, SAMTOR, SZT2, TMCO4, NPRL2, ITFG2, KICS2, KPTN -> Complex 10405.1
CNBP, ZNF800, TRIM56 -> Complex 10406.1
LONP1, DALRD3, SPMIP6, MMADHC, AURKAIP1 -> Complex 10407.1
PTGER3, ANKRD13D, MRGPRX4, PLCB1, FKBP11 -> Complex 10408.1
UPK3BL2, SREBF2, PDE3B, TMEM201, TYW1B, LGR4, TEX264 -> Complex 10409.1
VWA8, GATC, GATB, ALDH4A1, TATDN1, GUF1, ABHD11, QRSL1, MRM2, COQ6 -> Complex 10410.1
OR7A5, GADL1, OR10A4 -> Complex 10411.1
PDHX, TLR2, PDHA1, DLAT, PDHB, STAT5A, STAT5B, FOXD4, PDK1, PDK2, PDK3, FOXD4L1 -> Complex 10412.1
LTA, AHCY, MSX2, ANKRD40, C1orf94, C1orf50 -> Complex 10413.1
LAT, ZDHHC20, ZDHHC6 -> Complex 10414.1
BCLAF3, ERH, PRMT1 -> Complex 10415.1
DDX5, TMEM270, DDX17, C19orf53 -> Complex 10416.1
LAMC2, QPCT, TMEM45B, ERP27 -> Complex 10417.1
UBE4B, RAD23B, UBL7 -> Complex 10418.1
SUN1, SYNE2, BAZ1A, CAPN6 -> Complex 10419.1
TAFA5, LRRC4C, LRRC4B -> Complex 10420.1
AVIL, VIL1, SP4, EMX2, VRK3 -> Complex 10421.1
NCKAP5, KIF3C, KIF3B, CAMSAP1, LYG1, KIFAP3, KIF3A, MFHAS1 -> Complex 10422.1
SPAG9, SMCO1, MREG, BMERB1 -> Complex 10423.1
FBLL1, IREB2, ZNF672, UNC50, ZNF384, PABPC5, LIN28A -> Complex 10424.1
NDUFC2, COA1, GPR34 -> Complex 10425.1
MATN2, HPR, APOC3, P0C0L4, ITIH1, THBS4 -> Complex 10426.1
NOL8, HJURP, WDR89 -> Complex 10427.1
S1PR1, RNF170, TTYH2, COX16 -> Complex 10428.1
MTERF4, NSUN4, MND1, MYEF2, PSMC3IP -> Complex 10429.1
SLC8A1, FKBP1B, ACVR1, BMPR2, KCNK18, UNC5B, LRRIQ1, TMEM204 -> Complex 10430.1
ZNF44, TRIB3, APOBEC3C, ZNF490 -> Complex 10431.1
